Pathway figure: E3 ubiquitin ligases and deubiquitinating enzymes in hepatocellular carcinoma
Paper: The role of e3 ubiquitin ligases and deubiquitinating enzymes in hepatocellular carcinoma. Lei Wang, et al. Cell Biol Toxicol. 2026 May 9;42(1). PMC13323521, F5
Text mining of the figure suggests these Homo sapiens genes: RNF128, PTEN, NEDD4, TRIM3, TRIM11, BARD1, PDK1, RHEB, SRC, TRIM7, MYC

Caption: Mechanistic Role of the PI3K/AKT/mTOR signaling pathway in Ubiquitination
